deoxycholate:FAD oxidoreductase (7alpha-dehydroxylating)
KEGG reaction R07220

[Equation]
Deoxycholic acid + FAD + H2O <=> Cholic acid + FADH2

[Compounds]
* H2O (C00001, H2O)
* FAD (C00016, C27H33N9O15P2)
* Cholic acid (C00695, C24H40O5)
* FADH2 (C01352, C27H35N9O15P2)
* Deoxycholic acid (C04483, C24H40O4)

[Substrate-product pairs]
* FAD / FADH2 (RC00126)
* Cholic acid / Deoxycholic acid (RC00661)

[Cross-references]
* RHEA: 16720
